IGKV4-1: pathway-derived functional interactions
Reactome functional interaction network. Organism: Homo sapiens.

- IGKV4-1 acts on [catalysis, same complex, shared input] VAV2, VAV3.
- IGKV4-1 acts on [catalysis] C2, C4A, C4B, GAB2, GRAP2, ITK, LAT, LAT2, LCP2, PRKCQ, RAC1, SHC1, TEC.
- IGKV4-1 acts on and is acted on by [activation, catalysis, same complex, shared input] C1QA, C1QB, C1QC.
- IGKV4-1 acts on and is acted on by [catalysis, same complex, shared input] BLNK, BTK, CD247, CD3G, CD79A, CD79B, FCGR1A, FCGR2A, FCGR3A, GRB2, IGHD, IGHG1, IGHG2, IGHG3, IGHG4, IGHM, IGHV, IGHV1-2, IGHV1-46, IGHV1-69, IGHV2-5, IGHV2-70, IGHV3-11, IGHV3-13, IGHV3-23, IGHV3-30, IGHV3-33, IGHV3-48, IGHV3-53, IGHV3-7, IGHV3-9, IGHV4-34, IGHV4-39, IGHV4-59, IGHV7-81, IGKC, NCK1, PLCG1, PLCG2, SH3KBP1, SOS1, VAV1.
- IGKV4-1 acts on and is acted on by [catalysis, shared input] IGKV1-12, IGKV1-16, IGKV1-17, IGKV1-33, IGKV1-39, IGKV1-5, IGKV1D-12, IGKV1D-16, IGKV2-29, IGKV2-30, IGKV2D-28, IGKV2D-30, IGKV2D-40, IGKV3-11, IGKV3-15, IGKV3-20, IGKV3D-20, IGKV5-2, IGLC1, IGLC2, IGLC3, IGLC6, IGLC7, IGLV, IGLV1-40, IGLV1-44, IGLV1-47, IGLV1-51, IGLV2-11, IGLV2-14, IGLV2-23, IGLV2-8, IGLV3-1, IGLV3-19, IGLV3-21, IGLV3-25, IGLV3-27, IGLV6-57, IGLV7-43, V1-11, V1-13, V1-16, V1-20, V1-3, V1-5, V1-7, V1-9, V2-11, V2-15, V2-17, V2-19, V2-8, V3-2, V3-3, V3-4, V4-1, V4-2, V4-6, V5-1, V5-4, V5-6.
- IGKV4-1 inhibits (-) and is acted on by [catalysis, inhibition, same complex] LYN.
- IGKV4-1 inhibits (-) and is acted on by [catalysis, inhibition] BLK, FYN.
- IGKV4-1 is acted on by [activation] CRP.
- IGKV4-1 is acted on by [catalysis, inhibition, same complex, shared input] SYK.
- IGKV4-1 is acted on by [catalysis] FGR, HCK, SRC, YES1.
- IGKV4-1 is functionally linked, without direction, to [same complex, same reaction, shared input] CD22, PTPN6.
- IGKV4-1 is functionally linked, without direction, to [same complex, shared input] CRK, DOCK1, ELMO1, ELMO2, FCAMR, FCER1A, FCER1G, FCGR2B, MS4A2, PIK3CA, PIK3CB, PIK3R1, PIK3R2, SERPING1.
- IGKV4-1 is functionally linked, without direction, to [same complex] AMBP, C1R, C1S, IGHA1, IGHA2, IGHE, JCHAIN.
- IGKV4-1 is functionally linked, without direction, to [shared input] ACTR2, ACTR3, ARPC1A, ARPC1B, ARPC2, ARPC3, ARPC4, ARPC5, MYH2, MYO1C.